Reactions with no subsystem in Homo sapiens (part 6 of 8)
Subsystem of Bordbar2011_MultiTissueType_MetabolicNetwork (BioModels MODEL1111070003), a genome-scale metabolic model of Homo sapiens. It holds 1446 reactions.

893. phosphoribosylpyrophosphate synthetase
   ATP + alpha-D-Ribose 5-phosphate <=> AMP + H+ + 5-Phospho-alpha-D-ribose 1-diphosphate  (hepatocyte_cytosol)

894. 5-beta-cholestane-3-alpha,7-alpha,12-alpha-triol 27-hydroxylase
   H+ + NADPH + O2 + "3alpha,7alpha,12alpha-Trihydroxy-5beta-cholestane" => H2O + NADP+ + "3alpha,7alpha,12alpha,26-Tetrahydroxy-5beta-cholestane"  (hepatocyte_mitochondrion)

895. 5-beta-cholestane-3-alpha,7-alpha,12-alpha-triol 27-hydroxylase
   NAD+ + "3alpha,7alpha,12alpha,26-Tetrahydroxy-5beta-cholestane" => H+ + NADH + "3alpha,7alpha,12alpha-Trihydroxy-5beta-cholestan-26-al"  (hepatocyte_mitochondrion)

896. 5-beta-cholestane-3-alpha,7-alpha,12-alpha-triol 27-hydroxylase
   NADH + O2 + "3alpha,7alpha,12alpha-Trihydroxy-5beta-cholestan-26-al" => H2O + NAD+ + "3alpha,7alpha,12alpha-Trihydroxy-5beta-cholestanoate"  (hepatocyte_mitochondrion)

897. propionyl-CoA synthetase
   ATP + CoA + Propionate <=> AMP + Propanoyl-CoA (C3:0CoA) + Diphosphate  (hepatocyte_cytosol)

898. carnitine propionyltransferase
   L-Carnitine + Propanoyl-CoA (C3:0CoA) <=> CoA + propionyl-carnitine  (hepatocyte_cytosol)

899. pantothenate kinase
   ATP + (R)-Pantothenate => D-4'-Phosphopantothenate + ADP + H+  (hepatocyte_cytosol)

900. inorganic diphosphatase
   H2O + Diphosphate => H+ + 2 Phosphate  (hepatocyte_cytosol)

901. inorganic diphosphatase, endoplasmic reticulum
   H2O + Diphosphate => H+ + 2 Phosphate  (hepatocyte_endoplasmic_reticulum)

902. inorganic pyrophosphatase
   H2O + Diphosphate => H+ + 2 Phosphate  (hepatocyte_mitochondrion)

903. porphobilinogen synthase
   2 5-Amino-4-oxopentanoate => H+ + 2 H2O + Porphobilinogen  (hepatocyte_cytosol)

904. hydroxymethylbilane synthase
   H2O + 4 Porphobilinogen => Hydroxymethylbilane + 4 Ammonium  (hepatocyte_cytosol)

905. uroporphyrinogen-III synthase
   Hydroxymethylbilane => H2O + Uroporphyrinogen III  (hepatocyte_cytosol)

906. uroporphyrinogen decarboxylase (uroporphyrinogen III)
   4 H+ + Uroporphyrinogen III => 4 CO2 + Coproporphyrinogen III  (hepatocyte_cytosol)

907. coproporphyrinogen oxidase
   Coproporphyrinogen III + 2 H+ + O2 => 2 CO2 + 2 H2O + Protoporphyrinogen IX  (hepatocyte_cytosol)

908. protoporphyrinogen oxidase
   1.5 O2 + Protoporphyrinogen IX => 3 H2O + Protoporphyrin  (hepatocyte_cytosol)

909. proline oxidase (NAD), mitochondrial
   NAD+ + L-Proline => 1-Pyrroline-5-carboxylate + 2 H+ + NADH  (hepatocyte_mitochondrion)

910. phosphatidylserine decarboxylase, human hepatocyte
   H+ + 0.001 "Phosphatidylserine, human hepatocyte" => CO2 + 0.001 "Phosphatidylethanolamine, human hepatocyte"  (hepatocyte_cytosol)

911. sarcosine oxidase
   H2O + O2 + Sarcosine => Formaldehyde + Glycine + Hydrogen peroxide  (hepatocyte_peroxisome)

912. superoxide dismutase
   2 H+ + 2 Superoxide => Hydrogen peroxide + O2  (hepatocyte_cytosol)

913. superoxide dismutase, mitochondrial
   2 H+ + 2 Superoxide => Hydrogen peroxide + O2  (hepatocyte_mitochondrion)

914. superoxide dismutase, peroxisome
   2 H+ + 2 Superoxide => Hydrogen peroxide + O2  (hepatocyte_peroxisome)

915. Squalene synthase, endoplasmic reticulum
   2 Farnesyl diphosphate + H+ + NADPH => NADP+ + 2 Diphosphate + Squalene  (hepatocyte_endoplasmic_reticulum)

916. Squalene epoxidase, endoplasmic reticular
   H+ + NADPH + O2 + Squalene => H2O + NADP+ + "(S)-Squalene-2,3-epoxide"  (hepatocyte_endoplasmic_reticulum)

917. lanosterol synthase, endoplasmic reticulum
   "(S)-Squalene-2,3-epoxide" => Lanosterol  (hepatocyte_endoplasmic_reticulum)

918. cytochrome P450 lanosterol 14-alpha-demethylase
   2 H+ + Lanosterol + 3 NADPH + 3 O2 => "4,4-dimethylcholesta-8,14,24-trienol" + Formate + 4 H2O + 3 NADP+  (hepatocyte_endoplasmic_reticulum)

919. C-14 sterol reductase, endoplasmic reticulum
   "4,4-dimethylcholesta-8,14,24-trienol" + H+ + NADPH => "4,4-dimethylzymosterol" + NADP+  (hepatocyte_endoplasmic_reticulum)

920. C-4 sterol methyl oxidase (4,4-dimethylzymosterol), endoplasmic reticulum
   "4,4-dimethylzymosterol" + 2 H+ + 3 NADPH + 3 O2 => 4-Methylzymosterol intermediate 1 + 4 H2O + 3 NADP+  (hepatocyte_endoplasmic_reticulum)

921. C-3 sterol dehydrogenase NADH, (4-methylzymosterol)
   4-Methylzymosterol intermediate 1 + NAD+ => 4-Methylzymosterol intermediate 2 + CO2 + NADH  (hepatocyte_endoplasmic_reticulum)

922. C-4 methyl sterol oxidase NADH
   4-Methylzymosterol intermediate 2 + NAD+ + O2 => CO2 + H+ + NADH + zymosterone  (hepatocyte_endoplasmic_reticulum)

923. C-3 sterol keto reductase (zymosterol), endoplasmic reticulum
   H+ + NADPH + zymosterone => NADP+ + Zymosterol  (hepatocyte_endoplasmic_reticulum)

924. cholestenol delta-isomerase
   Zymosterol <=> "5alpha-Cholesta-7,24-dien-3beta-ol"  (hepatocyte_endoplasmic_reticulum)

925. Lathosterol oxidase
   "5alpha-Cholesta-7,24-dien-3beta-ol" + H+ + NADPH + O2 => 7-Dehydrodesmosterol + 2 H2O + NADP+  (hepatocyte_endoplasmic_reticulum)

926. 7-dehydrocholesterol reductase
   7-Dehydrodesmosterol + H+ + NADPH => Desmosterol + NADP+  (hepatocyte_endoplasmic_reticulum)

927. delta24-sterol reductase
   Desmosterol + H+ + NADPH => Cholesterol + NADP+  (hepatocyte_endoplasmic_reticulum)

928. cytochrome P450, family 7, subfamily A, polypeptide 1
   Cholesterol + H+ + NADPH + O2 => H2O + NADP+ + 7 alpha-Hydroxycholesterol  (hepatocyte_endoplasmic_reticulum)

929. hydroxy-delta-5-steroid dehydrogenase, 3 beta- and steroid delta-isomerase 7
   NAD+ + 7 alpha-Hydroxycholesterol => H+ + NADH + 7alpha-Hydroxycholest-4-en-3-one  (hepatocyte_endoplasmic_reticulum)

930. sterol 12-alpha-hydroxylase
   H+ + NADPH + O2 + 7alpha-Hydroxycholest-4-en-3-one => H2O + NADP+ + "7alpha,12alpha-Dihydroxycholest-4-en-3-one"  (hepatocyte_endoplasmic_reticulum)

931. sterol 12-alpha-hydroxylase (nadh)
   H+ + NADH + O2 + 7alpha-Hydroxycholest-4-en-3-one => H2O + NAD+ + "7alpha,12alpha-Dihydroxycholest-4-en-3-one"  (hepatocyte_endoplasmic_reticulum)

932. hydroxy-delta-5-steroid dehydrogenase, 3 beta- and steroid delta-isomerase 7
   NADP+ + 7 alpha-Hydroxycholesterol => H+ + NADPH + 7alpha-Hydroxycholest-4-en-3-one  (hepatocyte_endoplasmic_reticulum)

933. delta24-sterol reductase
   "5alpha-Cholesta-7,24-dien-3beta-ol" + H+ + NADPH => Lathosterol + NADP+  (hepatocyte_endoplasmic_reticulum)

934. 3-beta-hydroxysteroid-delta(8),delta(7)-isomerase
   Zymostenol <=> Lathosterol  (hepatocyte_endoplasmic_reticulum)

935. lathosterol oxidase (NAD), endoplasmic reticulum
   H+ + Lathosterol + NADH + O2 => 7-Dehydrocholesterol + 2 H2O + NAD+  (hepatocyte_endoplasmic_reticulum)

936. 7-dehydrocholesterol reductase
   7-Dehydrocholesterol + H+ + NADPH => Cholesterol + NADP+  (hepatocyte_endoplasmic_reticulum)

937. lathosterol oxidase (NADP), endoplasmic reticulum
   H+ + Lathosterol + NADPH + O2 => 7-Dehydrocholesterol + 2 H2O + NADP+  (hepatocyte_endoplasmic_reticulum)

938. delta24-sterol reductase
   H+ + NADPH + Zymosterol => NADP+ + Zymostenol  (hepatocyte_endoplasmic_reticulum)

939. C-4 methyl sterol oxidase NADPH
   4-Methylzymosterol intermediate 2 + NADP+ + O2 => CO2 + H+ + NADPH + zymosterone  (hepatocyte_endoplasmic_reticulum)

940. C-3 sterol dehydrogenase NADPH, (4-methylzymosterol)
   4-Methylzymosterol intermediate 1 + NADP+ => 4-Methylzymosterol intermediate 2 + CO2 + NADPH  (hepatocyte_endoplasmic_reticulum)

941. succinate dehydrogenase cytochrome b
   FADH2 + Ubiquinone-10 <=> FAD + Ubiquinol-10  (hepatocyte_mitochondrion)

942. L-threonine deaminase
   L-Threonine => 2-Oxobutanoate + Ammonium  (hepatocyte_cytosol)

943. L-Tryptophan:oxygen 2,3-oxidoreductase (decyclizing)
   O2 + L-Tryptophan => L-Formylkynurenine  (hepatocyte_cytosol)

944. N-Formyl-L-kynurenine amidohydrolase
   H2O + L-Formylkynurenine => Formate + H+ + L-Kynurenine  (hepatocyte_cytosol)

945. kynurenine 3-monooxygenase
   H+ + L-Kynurenine + NADPH + O2 <=> H2O + 3-Hydroxy-L-kynurenine + NADP+  (hepatocyte_cytosol)

946. kynureninase
   H2O + 3-Hydroxy-L-kynurenine => 3-Hydroxyanthranilate + L-Alanine + H+  (hepatocyte_cytosol)

947. 3-hydroxyanthranilate 3,4-dioxygenase
   3-Hydroxyanthranilate + O2 <=> 2-Amino-3-carboxymuconate semialdehyde  (hepatocyte_cytosol)

948. aminocarboxymuconate-semialdehyde decarboxylase
   2-Amino-3-carboxymuconate semialdehyde + H+ => 2-Aminomuconate semialdehyde + CO2  (hepatocyte_cytosol)

949. aminomuconate-semialdehyde dehydrogenase
   2-Aminomuconate semialdehyde + H2O + NAD+ => 2-Aminomuconate + 2 H+ + NADH  (hepatocyte_cytosol)

950. 2-aminomuconate reductase
   2-Aminomuconate + H+ + H2O + NADPH => 2-Oxoadipate + NADP+ + Ammonium  (hepatocyte_cytosol)

951. Very-long-chain-fatty-acid-CoA ligase
   ATP + CoA + "3alpha,7alpha,12alpha-Trihydroxy-5beta-cholestanoate" => AMP + "3alpha,7alpha,12alpha-Trihydroxy-5beta-cholestanoyl-CoA" + Diphosphate  (hepatocyte_peroxisome)

952. alpha-methylacyl-CoA racemase
   "3alpha,7alpha,12alpha-Trihydroxy-5beta-cholestanoyl-CoA" => "3alpha,7alpha,12alpha-Trihydroxy-5beta-cholestanoyl-CoA(S)"  (hepatocyte_peroxisome)

953. acyl-Coenzyme A oxidase 2, branched chain
   "3alpha,7alpha,12alpha-Trihydroxy-5beta-cholestanoyl-CoA(S)" + FADH2 + O2 => "3alpha,7alpha,12alpha-Trihydroxy-5beta-cholest-24-enoyl-CoA" + FAD + 2 H2O  (hepatocyte_peroxisome)

954. hydroxysteroid (17-beta) dehydrogenase 4
   "3alpha,7alpha,12alpha-Trihydroxy-5beta-cholest-24-enoyl-CoA" + H+ + NADPH + O2 => "3alpha,7alpha,12alpha-Trihydroxy-5beta-24-oxocholestanoyl-CoA" + H2O + NADP+  (hepatocyte_peroxisome)

955. peroxisomal thiolase 2
   "3alpha,7alpha,12alpha-Trihydroxy-5beta-24-oxocholestanoyl-CoA" + CoA => Choloyl-CoA + Propanoyl-CoA (C3:0CoA)  (hepatocyte_peroxisome)

956. carnitine O-aceyltransferase, peroxisomal
   L-Carnitine + Propanoyl-CoA (C3:0CoA) <=> CoA + propionyl-carnitine  (hepatocyte_peroxisome)

957. carbonate dehydratase (HCO3 equilibration reaction), blood
   CO2 + H2O <=> H+ + Bicarbonate  (blood)

958. Aminoacetone:oxygen oxidoreductase(deaminating)(flavin-containing)
   Aminoacetone + H2O + O2 => Hydrogen peroxide + Methylglyoxal + Ammonium  (myocyte_cytosol)

959. lactoylglutathione lyase
   Reduced glutathione + Methylglyoxal => (R)-S-Lactoylglutathione  (myocyte_cytosol)

960. hydroxyacylglutathione hydrolase
   H2O + (R)-S-Lactoylglutathione => Reduced glutathione + H+ + D-Lactate  (myocyte_cytosol)

961. gamma-glutamyltransferase
   Reduced glutathione + H2O => Cys-Gly + L-Glutamate  (myocyte_cytosol)

962. alanyl aminopeptidase (cys-gly)
   Cys-Gly + H2O => L-Cysteine + Glycine  (myocyte_cytosol)

963. Biomass Demand, Human Myocyte (biosynthetic GAM)
   0.683 L-Alanine + 0.3415 L-Arginine + 0.4326 L-Asparagine + 0.4326 L-Aspartate + 34.8281 ATP + 3e-06 "Cholesterol ester, myocyte" + 0.003572 Cholesterol + 1e-06 "cardiolipin, myocyte" + 0.0157 CTP + 0.1606 L-Cysteine + 0.00524 dATP + 0.003958 dCTP + 0.00405 dGTP + 0.005351 dTTP + 0.5379 L-Glutamine + 0.5379 L-Glutamate + 0.7627 Glycine + 0.14703 glycogen + 0.01596 GTP + 26.7763 H2O + 0.1935 L-Histidine + 0.3358 L-Isoleucine + 0.6603 L-Leucine + 0.6375 L-Lysine + 0.1423 L-Methionine + 7e-06 "phosphatidylcholine, human myocyte" + 4e-06 "phosphatidylethanolamine, human myocyte" + 0.2561 L-Phenylalanine + 1e-06 "phosphatidyl-1D-myo-inositol, human myocyte" + 0.4155 L-Proline + 1e-06 "Phosphatidylserine, human myocyte" + 0.3984 L-Serine + 1e-06 "Sphingomyeline, human myocyte" + 0.4269 L-Threonine + 6.9e-05 "Triglyceride, Human Myocyte" + 0.043 L-Tryptophan + 0.1651 L-Tyrosine + 0.009982 UTP + 0.4781 L-Valine => 34.8178 ADP + 34.8178 H+ + 34.8178 Phosphate + 0.0705 Diphosphate  (myocyte_cytosol)

964. aspartate transaminase
   2-Oxoglutarate + L-Cysteine <=> L-Glutamate + Mercaptopyruvate  (myocyte_cytosol)

965. L-alanine transaminase
   2-Oxoglutarate + L-Alanine <=> L-Glutamate + Pyruvate  (myocyte_cytosol)

966. aspartate transaminase
   2-Oxoglutarate + L-Aspartate <=> L-Glutamate + Oxaloacetate  (myocyte_cytosol)

967. glutamine synthetase
   ATP + L-Glutamate + Ammonium => ADP + L-Glutamine + H+ + Phosphate  (myocyte_cytosol)

968. asparagine synthase (glutamine-hydrolysing)
   L-Aspartate + ATP + L-Glutamine + H2O => AMP + L-Asparagine + L-Glutamate + H+ + Diphosphate  (myocyte_cytosol)

969. L-asparaginase
   L-Asparagine + H2O => L-Aspartate + Ammonium  (myocyte_cytosol)

970. adenylosuccinate synthetase
   L-Aspartate + GTP + IMP => "N6-(1,2-Dicarboxyethyl)-AMP" + GDP + 2 H+ + Phosphate  (myocyte_cytosol)

971. adenylsuccinate lyase
   "N6-(1,2-Dicarboxyethyl)-AMP" <=> AMP + Fumarate  (myocyte_cytosol)

972. adenylosuccinate lyase
   (S)-2-[5-Amino-1-(5-phospho-D-ribosyl)imidazole-4-carboxamido]succinate <=> 5-Amino-1-(5-Phospho-D-ribosyl)imidazole-4-carboxamide + Fumarate  (myocyte_cytosol)

973. phosphoribosylaminoimidazolecarboxamide formyltransferase
   10-Formyltetrahydrofolate + 5-Amino-1-(5-Phospho-D-ribosyl)imidazole-4-carboxamide <=> 5-Formamido-1-(5-phospho-D-ribosyl)imidazole-4-carboxamide + "5,6,7,8-Tetrahydrofolate"  (myocyte_cytosol)

974. IMP cyclohydrolase
   H2O + IMP <=> 5-Formamido-1-(5-phospho-D-ribosyl)imidazole-4-carboxamide  (myocyte_cytosol)

975. dihydrofolate reductase
   "7,8-Dihydrofolate" + H+ + NADPH <=> NADP+ + "5,6,7,8-Tetrahydrofolate"  (myocyte_cytosol)

976. formate-tetrahydrofolate ligase
   ATP + Formate + "5,6,7,8-Tetrahydrofolate" <=> 10-Formyltetrahydrofolate + ADP + Phosphate  (myocyte_cytosol)

977. formyltetrahydrofolate dehydrogenase
   10-Formyltetrahydrofolate + H2O + NADP+ => CO2 + H+ + NADPH + "5,6,7,8-Tetrahydrofolate"  (myocyte_cytosol)

978. Formaldehyde activation (spontaneous)
   Formaldehyde + "5,6,7,8-Tetrahydrofolate" => H2O + "5,10-Methylenetetrahydrofolate"  (myocyte_cytosol)

979. glycine hydroxymethyltransferase
   L-Serine + "5,6,7,8-Tetrahydrofolate" <=> Glycine + H2O + "5,10-Methylenetetrahydrofolate"  (myocyte_cytosol)

980. glycine amidinotransferase
   Glycocyamine + L-Ornithine <=> L-Arginine + Glycine  (myocyte_cytosol)

981. arginase
   L-Arginine + H2O => L-Ornithine + Urea  (myocyte_cytosol)

982. ornithine decarboxylase
   H+ + L-Ornithine => CO2 + Putrescine  (myocyte_cytosol)

983. amine oxidase (putrescine)
   H2O + O2 + Putrescine => 4-Aminobutanal + Hydrogen peroxide + Ammonium  (myocyte_cytosol)

984. aminobutyraldehyde dehydrogenase
   4-Aminobutanal + H2O + NAD+ => 4-Aminobutanoate + 2 H+ + NADH  (myocyte_cytosol)

985. spermidine synthase
   S-Adenosylmethioninamine + Putrescine => 5-Methylthioadenosine + H+ + Spermidine  (myocyte_cytosol)

986. argininosuccinate lyase
   N(omega)-(L-Arginino)succinate <=> L-Arginine + Fumarate  (myocyte_cytosol)

987. fumarase
   Fumarate + H2O <=> L-Malate  (myocyte_cytosol)

988. malate dehydrogenase
   L-Malate + NAD+ <=> H+ + NADH + Oxaloacetate  (myocyte_cytosol)

989. phosphoenolpyruvate carboxykinase (GTP)
   GTP + Oxaloacetate => CO2 + GDP + Phosphoenolpyruvate  (myocyte_cytosol)

990. enolase
   D-Glycerate 2-phosphate <=> H2O + Phosphoenolpyruvate  (myocyte_cytosol)

991. pyruvate kinase
   ADP + H+ + Phosphoenolpyruvate => ATP + Pyruvate  (myocyte_cytosol)

992. L-lactate dehydrogenase
   L-Lactate + NAD+ <=> H+ + NADH + Pyruvate  (myocyte_cytosol)

993. malic enzyme (NADP)
   L-Malate + NADP+ <=> CO2 + NADPH + Pyruvate  (myocyte_cytosol)

994. glycine N-methyltransferase
   S-Adenosyl-L-methionine + Glycine => S-Adenosyl-L-homocysteine + H+ + Sarcosine  (myocyte_cytosol)

995. adenosylhomocysteinase
   S-Adenosyl-L-homocysteine + H2O <=> Adenosine + L-Homocysteine  (myocyte_cytosol)

996. adenosine kinase
   Adenosine + ATP => ADP + AMP + H+  (myocyte_cytosol)

997. cystathionine b-synthase
   L-Homocysteine + L-Serine => L-Cystathionine + H2O  (myocyte_cytosol)

998. cystathionine g-lyase
   L-Cystathionine + H2O => 2-Oxobutanoate + L-Cysteine + Ammonium  (myocyte_cytosol)

999. cysteine dioxygenase
   L-Cysteine + O2 => 3-Sulfino-L-alanine  (myocyte_cytosol)

1000. aspartate transaminase
   3-Sulfino-L-alanine + 2-Oxoglutarate => L-Glutamate + 3-Sulfinylpyruvate  (myocyte_cytosol)

1001. glutamate-cysteine ligase
   ATP + L-Cysteine + L-Glutamate => ADP + gamma-L-Glutamyl-L-cysteine + H+ + Phosphate  (myocyte_cytosol)

1002. glutathione synthase, reversible
   ATP + gamma-L-Glutamyl-L-cysteine + Glycine <=> ADP + Reduced glutathione + H+ + Phosphate  (myocyte_cytosol)

1003. glutathione peridoxase
   2 Reduced glutathione + Hydrogen peroxide <=> Oxidized glutathione + 2 H2O  (myocyte_cytosol)

1004. glutamate decarboxylase
   L-Glutamate + H+ => 4-Aminobutanoate + CO2  (myocyte_cytosol)

1005. glutamate formimidoyltransferase
   5-Formiminotetrahydrofolate + L-Glutamate <=> N-Formimidoyl-L-glutamate + "5,6,7,8-Tetrahydrofolate"  (myocyte_cytosol)

1006. isoleucine transaminase
   2-Oxoglutarate + L-Isoleucine <=> (S)-3-Methyl-2-oxopentanoate + L-Glutamate  (myocyte_cytosol)

1007. leucine transaminase
   2-Oxoglutarate + L-Leucine <=> 4-Methyl-2-oxopentanoate + L-Glutamate  (myocyte_cytosol)

1008. phenylalanine transaminase
   2-Oxoglutarate + L-Phenylalanine <=> L-Glutamate + Phenylpyruvate  (myocyte_cytosol)

1009. 3-phosphoserine aminotransferase
   3-Phosphohydroxypyruvate + L-Glutamate <=> 2-Oxoglutarate + O-Phospho-L-serine  (myocyte_cytosol)

1010. isocitrate dehydrogenase (NADP)
   Isocitrate + NADP+ <=> 2-Oxoglutarate + CO2 + NADPH  (myocyte_cytosol)

1011. tyrosine transaminase
   2-Oxoglutarate + L-Tyrosine <=> 3-(4-Hydroxyphenyl)pyruvate + L-Glutamate  (myocyte_cytosol)

1012. 4-hydroxyphenylpyruvate dioxygenase
   3-(4-Hydroxyphenyl)pyruvate + O2 => CO2 + Homogentisate  (myocyte_cytosol)

1013. homogentisate 1,2-dioxygenase
   Homogentisate + O2 => 4-Maleylacetoacetate + H+  (myocyte_cytosol)

1014. maleylacetoacetate isomerase
   4-Maleylacetoacetate => 4-Fumarylacetoacetate  (myocyte_cytosol)

1015. fumarylacetoacetase
   4-Fumarylacetoacetate + H2O => Acetoacetate + Fumarate + H+  (myocyte_cytosol)

1016. valine transaminase
   2-Oxoglutarate + L-Valine <=> 3-Methyl-2-oxobutanoate + L-Glutamate  (myocyte_cytosol)

1017. phosphoserine phosphatase (L-serine)
   H2O + O-Phospho-L-serine => Phosphate + L-Serine  (myocyte_cytosol)

1018. Phosphatidylserine synthase 1, human myocyte
   Choline + 0.001 "Phosphatidylserine, human myocyte" <=> 0.001 "phosphatidylcholine, human myocyte" + L-Serine  (myocyte_cytosol)

1019. Ceramide cholinephosphotransferase, human myocyte
   0.001 "ceramide, Human Myocyte" + H+ + 0.001 "phosphatidylcholine, human myocyte" => 0.001 "1,2-Diacylglycerol, human myocyte" + 0.001 "Sphingomyeline, human myocyte"  (myocyte_cytosol)

1020. diacylglycerol cholinephosphotransferase, human myocyte
   0.001 "1,2-Diacylglycerol, human myocyte" + CDPcholine => CMP + H+ + 0.001 "phosphatidylcholine, human myocyte"  (myocyte_cytosol)

1021. Phospholipase A (phosphatidylcholine), human myocyte specific
   H2O + 0.001 "phosphatidylcholine, human myocyte" => 0.001 "1-Acyl-sn-glycero-3-phosphocholine, human myocyte specific" + 0.028 "docosahexaenoate (C22:6, n-3)" + 0.015 "docosapentaenoate (C22:5, n-3)" + 0.018 "eicosapentaenoate (C20:5, n-3)" + 0.011 "eicosatrienoate (C20:3, n-6)" + 0.119 "eicosatetraenoate (C20:4, n-6)" + H+ + 0.224 hexadecanoate (n-C16:0) + 0.008 "hexadecenoate (C16:1, n-7)" + 0.003 heptadecanoate (C17:0) + 0.137 octadecanoate (n-C18:0) + 0.106 "octadecenoate (C18:1, n-9)" + 0.007 "octadecatrienoate (C18:3, n-3)" + 0.312 "octadecadienoate (C18:2, n-6)" + 0.002 pentadecanoate (C15:0) + 0.01 tetradecanoate (C14:0)  (myocyte_cytosol)

1022. cholesterol esterase, human myocyte
   Cholesterol + 0.028 "docosahexaenoate (C22:6, n-3)" + 0.015 "docosapentaenoate (C22:5, n-3)" + 0.018 "eicosapentaenoate (C20:5, n-3)" + 0.011 "eicosatrienoate (C20:3, n-6)" + 0.119 "eicosatetraenoate (C20:4, n-6)" + H+ + 0.224 hexadecanoate (n-C16:0) + 0.008 "hexadecenoate (C16:1, n-7)" + 0.003 heptadecanoate (C17:0) + 0.137 octadecanoate (n-C18:0) + 0.106 "octadecenoate (C18:1, n-9)" + 0.007 "octadecatrienoate (C18:3, n-3)" + 0.312 "octadecadienoate (C18:2, n-6)" + 0.002 pentadecanoate (C15:0) + 0.01 tetradecanoate (C14:0) <=> 0.001 "Cholesterol ester, myocyte" + H2O  (myocyte_cytosol)

1023. fatty-acid--CoA ligase (docosahexaenoate, C22:6 n-3)
   ATP + CoA + "docosahexaenoate (C22:6, n-3)" <=> AMP + "docosahexaenoyl-CoA (C22:6CoA, n-3)" + Diphosphate  (myocyte_cytosol)

1024. 1-Acyl-glycerol-3-phosphate acyltransferase, myocyte specific
   0.001 "1-Acyl-sn-glycerol 3-phosphate, human myocyte" + 0.028 "docosahexaenoyl-CoA (C22:6CoA, n-3)" + 0.015 "docosapentaenoyl-CoA (C22:5CoA, n-3)" + 0.018 "eicosapentaenoyl-CoA (C20:5CoA, n-3)" + 0.011 "eicosatrienoyl-CoA (C20:3CoA, n-6)" + 0.119 "eicosatetraenoyl-CoA (C20:4CoA, n-6)" + 0.008 "hexadecenoyl-CoA (C16:1CoA, n-7)" + 0.003 heptadecanoyl CoA (C17:0CoA) + 0.312 "octadecadienoyl-CoA (C18:2CoA, n-6)" + 0.007 "octadecatrienoyl-CoA (C18:3CoA, n-3)" + 0.106 "octadecenoyl-CoA (C18:1CoA, n-9)" + 0.002 pentadecanoyl-CoA (C15:0CoA) + 0.224 Palmitoyl-CoA (n-C16:0CoA) + 0.137 Stearyl-CoA (n-C18:0CoA) + 0.01 Tetradecanoyl-CoA (n-C14:0CoA) => CoA + 0.001 "Phosphatidate, Human Myocyte"  (myocyte_cytosol)

1025. diacylglycerol pyrophosphate phosphatase, human myocyte
   H2O + 0.001 "Phosphatidate, Human Myocyte" => 0.001 "1,2-Diacylglycerol, human myocyte" + Phosphate  (myocyte_cytosol)

1026. diacylglycerol hydrolase, human myocyte
   0.001 "1,2-Diacylglycerol, human myocyte" + H2O => 0.028 "docosahexaenoate (C22:6, n-3)" + 0.015 "docosapentaenoate (C22:5, n-3)" + 0.018 "eicosapentaenoate (C20:5, n-3)" + 0.011 "eicosatrienoate (C20:3, n-6)" + 0.119 "eicosatetraenoate (C20:4, n-6)" + H+ + 0.224 hexadecanoate (n-C16:0) + 0.008 "hexadecenoate (C16:1, n-7)" + 0.003 heptadecanoate (C17:0) + 0.001 "monoacylglycerol, human myocyte" + 0.137 octadecanoate (n-C18:0) + 0.106 "octadecenoate (C18:1, n-9)" + 0.007 "octadecatrienoate (C18:3, n-3)" + 0.312 "octadecadienoate (C18:2, n-6)" + 0.002 pentadecanoate (C15:0) + 0.01 tetradecanoate (C14:0)  (myocyte_cytosol)

1027. Average fatty acyl-coa, human myocyte
   ATP + CoA + 0.028 "docosahexaenoate (C22:6, n-3)" + 0.015 "docosapentaenoate (C22:5, n-3)" + 0.018 "eicosapentaenoate (C20:5, n-3)" + 0.011 "eicosatrienoate (C20:3, n-6)" + 0.119 "eicosatetraenoate (C20:4, n-6)" + 0.224 hexadecanoate (n-C16:0) + 0.008 "hexadecenoate (C16:1, n-7)" + 0.003 heptadecanoate (C17:0) + 0.137 octadecanoate (n-C18:0) + 0.106 "octadecenoate (C18:1, n-9)" + 0.007 "octadecatrienoate (C18:3, n-3)" + 0.312 "octadecadienoate (C18:2, n-6)" + 0.002 pentadecanoate (C15:0) + 0.01 tetradecanoate (C14:0) <=> AMP + 0.001 "Averaged fatty acyl CoA, human myocyte" + Diphosphate  (myocyte_cytosol)

1028. acyl-coA cholesterol acyltransferase, myocyte
   Cholesterol + 0.001 "Averaged fatty acyl CoA, human myocyte" => 0.001 "Cholesterol ester, myocyte" + CoA  (myocyte_cytosol)

1029. Ceramide synthase, myocyte
   0.001 "Averaged fatty acyl CoA, human myocyte" + Sphinganine => CoA + 0.001 "dihydroceramide, Human Myocyte" + H+  (myocyte_cytosol)

1030. Dihydroceramide desaturase, myocyte
   0.001 "dihydroceramide, Human Myocyte" + H+ + NADPH + O2 => 0.001 "ceramide, Human Myocyte" + 2 H2O + NADP+  (myocyte_cytosol)

1031. Ceramide cholinephosphotransferase, human myocyte
   CDPcholine + 0.001 "ceramide, Human Myocyte" => CMP + 0.001 "Sphingomyeline, human myocyte"  (myocyte_cytosol)

1032. triglycerol synthesis, human myocyte
   0.001 "1,2-Diacylglycerol, human myocyte" + 0.001 "Averaged fatty acyl CoA, human myocyte" => CoA + 0.001 "Triglyceride, Human Myocyte"  (myocyte_cytosol)

1033. triacylglycerol hydrolase, human myocyte
   H2O + 0.001 "Triglyceride, Human Myocyte" => 0.001 "1,2-Diacylglycerol, human myocyte" + 0.028 "docosahexaenoate (C22:6, n-3)" + 0.015 "docosapentaenoate (C22:5, n-3)" + 0.018 "eicosapentaenoate (C20:5, n-3)" + 0.011 "eicosatrienoate (C20:3, n-6)" + 0.119 "eicosatetraenoate (C20:4, n-6)" + H+ + 0.224 hexadecanoate (n-C16:0) + 0.008 "hexadecenoate (C16:1, n-7)" + 0.003 heptadecanoate (C17:0) + 0.137 octadecanoate (n-C18:0) + 0.106 "octadecenoate (C18:1, n-9)" + 0.007 "octadecatrienoate (C18:3, n-3)" + 0.312 "octadecadienoate (C18:2, n-6)" + 0.002 pentadecanoate (C15:0) + 0.01 tetradecanoate (C14:0)  (myocyte_cytosol)

1034. diacylglycerol kinase
   0.001 "1,2-Diacylglycerol, human myocyte" + ATP => ADP + H+ + 0.001 "Phosphatidate, Human Myocyte"  (myocyte_cytosol)

1035. CDP-Diacylglycerol synthetase, human myocyte
   CTP + H+ + 0.001 "Phosphatidate, Human Myocyte" <=> 0.001 "CDPdiacylglycerol, human myocyte" + Diphosphate  (myocyte_cytosol)

1036. phosphatidylinositol synthase, human myocyte
   0.001 "CDPdiacylglycerol, human myocyte" + myo-Inositol <=> CMP + H+ + 0.001 "phosphatidyl-1D-myo-inositol, human myocyte"  (myocyte_cytosol)

1037. fatty-acid--CoA ligase (docosapentaenoate, C22:5 n-3)
   ATP + CoA + "docosapentaenoate (C22:5, n-3)" <=> AMP + "docosapentaenoyl-CoA (C22:5CoA, n-3)" + Diphosphate  (myocyte_cytosol)

1038. carnitine docosapentaenoyltransferase (C22:5Crn, n3)
   L-Carnitine + "docosapentaenoyl-CoA (C22:5CoA, n-3)" <=> CoA + "docosapentaenoyl carnitine (C22:5Crn, n-3)"  (myocyte_cytosol)

1039. fatty acyl-CoA desaturase (C22:5CoA, n3 -> C22:6CoA, n3)
   "docosapentaenoyl-CoA (C22:5CoA, n-3)" + H+ + NADPH + O2 => "docosahexaenoyl-CoA (C22:6CoA, n-3)" + 2 H2O + NADP+  (myocyte_cytosol)

1040. carnitine docosahexaenoyltransferase (C22:6Crn, n3)
   L-Carnitine + "docosahexaenoyl-CoA (C22:6CoA, n-3)" <=> CoA + "docosahexaenoyl carnitine (C22:6Crn, n-3)"  (myocyte_cytosol)

1041. glycerol 3-phosphate acyltransferase, myocyte specific
   0.028 "docosahexaenoyl-CoA (C22:6CoA, n-3)" + 0.015 "docosapentaenoyl-CoA (C22:5CoA, n-3)" + 0.018 "eicosapentaenoyl-CoA (C20:5CoA, n-3)" + 0.011 "eicosatrienoyl-CoA (C20:3CoA, n-6)" + 0.119 "eicosatetraenoyl-CoA (C20:4CoA, n-6)" + sn-Glycerol 3-phosphate + 0.008 "hexadecenoyl-CoA (C16:1CoA, n-7)" + 0.003 heptadecanoyl CoA (C17:0CoA) + 0.312 "octadecadienoyl-CoA (C18:2CoA, n-6)" + 0.007 "octadecatrienoyl-CoA (C18:3CoA, n-3)" + 0.106 "octadecenoyl-CoA (C18:1CoA, n-9)" + 0.002 pentadecanoyl-CoA (C15:0CoA) + 0.224 Palmitoyl-CoA (n-C16:0CoA) + 0.137 Stearyl-CoA (n-C18:0CoA) + 0.01 Tetradecanoyl-CoA (n-C14:0CoA) => 0.001 "1-Acyl-sn-glycerol 3-phosphate, human myocyte" + CoA  (myocyte_cytosol)

1042. fatty-acid--CoA ligase (eicosapentaenoate, C20:5 n-3)
   ATP + CoA + "eicosapentaenoate (C20:5, n-3)" <=> AMP + "eicosapentaenoyl-CoA (C20:5CoA, n-3)" + Diphosphate  (myocyte_cytosol)

1043. carnitine eicosatetraenoyltransferase (C20:5Crn, n3)
   L-Carnitine + "eicosapentaenoyl-CoA (C20:5CoA, n-3)" <=> CoA + "eicosapentaenoyl carnitine (C20:5Crn, n-3)"  (myocyte_cytosol)

1044. fatty-acyl-CoA elongation (C22:5CoA, n3)
   "eicosapentaenoyl-CoA (C20:5CoA, n-3)" + 5 H+ + Malonyl-CoA + 4 NADPH + O2 => CO2 + CoA + "docosapentaenoyl-CoA (C22:5CoA, n-3)" + 3 H2O + 4 NADP+  (myocyte_cytosol)

1045. fatty-acid--CoA ligase (eicosatrienoate, C20:3 n-6), hepatocyte
   ATP + CoA + "eicosatrienoate (C20:3, n-6)" <=> AMP + "eicosatrienoyl-CoA (C20:3CoA, n-6)" + Diphosphate  (myocyte_cytosol)

1046. carnitine eicosatrienoyltransferase (C20:3Crn, n6)
   L-Carnitine + "eicosatrienoyl-CoA (C20:3CoA, n-6)" <=> CoA + "eicosatrienoyl carnitine (C20:3Crn, n-6)"  (myocyte_cytosol)

1047. fatty acyl-CoA desaturase (C20:3CoA, n6 -> C20:4CoA, n6)
   "eicosatrienoyl-CoA (C20:3CoA, n-6)" + H+ + NADH + O2 => "eicosatetraenoyl-CoA (C20:4CoA, n-6)" + 2 H2O + NAD+  (myocyte_cytosol)

1048. carnitine eicosatetraenoyltransferase (C20:4Crn, n6)
   L-Carnitine + "eicosatetraenoyl-CoA (C20:4CoA, n-6)" <=> CoA + "eicosatetraenoyl carnitine (C20:4Crn, n-6)"  (myocyte_cytosol)

1049. fatty-acid--CoA ligase (eicosatetraenoate, C20:4 n-6)
   ATP + CoA + "eicosatetraenoate (C20:4, n-6)" <=> AMP + "eicosatetraenoyl-CoA (C20:4CoA, n-6)" + Diphosphate  (myocyte_cytosol)

1050. fatty-acid--CoA ligase (hexadecanoate)
   ATP + CoA + hexadecanoate (n-C16:0) <=> AMP + Palmitoyl-CoA (n-C16:0CoA) + Diphosphate  (myocyte_cytosol)

1051. carnitine O-palmitoyltransferase (C16:0Crn)
   L-Carnitine + Palmitoyl-CoA (n-C16:0CoA) <=> CoA + L-Palmitoylcarnitine (C16:0Crn)  (myocyte_cytosol)